Mettl17 (MGI:MGI:1098577)
Organism: Mus musculus
Type: Gene Ontology causal activity model

Other statements:
- Mettl17 (located in mitochondrion) [high throughput direct assay: PMID 18614015]